Ortholog: 27-O-demethylrifamycin SV methyltransferase
KEGG ortholog K15467
Symbol: rif14
EC: 2.1.1.315

Reactions catalysed
* S-Adenosyl-L-methionine + 27-O-Demethylrifamycin SV <=> S-Adenosyl-L-homocysteine + Rifamycin (R06998)

Pathways
* Biosynthesis of ansamycins (map01051)
* Type I polyketide structures (map01052)
* Biosynthesis of secondary metabolites (map01110)

Functional classification
* KEGG Orthology (KO) > Brite Hierarchies > Protein families: metabolism > Polyketide biosynthesis proteins
* Enzymes > 2. Transferases > 2.1  Transferring one-carbon groups > 2.1.1  Methyltransferases > 2.1.1.315  27-O-demethylrifamycin SV methyltransferase
* Polyketide biosynthesis proteins > Polyketide tailoring proteins > Methylase

References
* August PR et al. Biosynthesis of the ansamycin antibiotic rifamycin: deductions from the molecular analysis of the rif biosynthetic gene cluster of Amycolatopsis mediterranei S699. Chem Biol 5:69-79 (1998) PMID:9512878
* Xu J et al. Isolation and characterization of 27-O-demethylrifamycin SV methyltransferase provides new insights into the post-PKS modification steps during the biosynthesis of the antitubercular drug rifamycin B by Amycolatopsis mediterranei S699. Arch Biochem Biophys 411:277-88 (2003) doi:10.1016/S0003-9861(03)00004-3
